MNXR160882: Phospholipase A2 (16:1(9Z)/18:4(6Z,9Z,12Z,15Z)) (phosphatidylcholine)

Reaction: 1-16:1(9Z)-2-lysophosphatidylcholine (MNXM1091650) + (6Z,9Z,12Z,15Z)-octadecatetraenoate (MNXM5608) = Phosphatidylcholine(16:1(9Z)/18:4(6Z,9Z,12Z,15Z)) (MNXM1093740) + H2O (WATER)
Not balanced or not checked.
Compounds:
- 1-16:1(9Z)-2-lysophosphatidylcholine (MNXM1091650; biggM:1agpc161)
- (6Z,9Z,12Z,15Z)-octadecatetraenoate (MNXM5608; chebi:77222), C18H27O2, charge -1, SMILES CC/C=C\C/C=C\C/C=C\C/C=C\CCCCC(=O)[O-]
- Phosphatidylcholine(16:1(9Z)/18:4(6Z,9Z,12Z,15Z)) (MNXM1093740; biggM:pc1619Z184n3)
- H2O (WATER; mnx:WATER), H2O, charge 0, SMILES [H]O[H]

The same reaction in each source database:
- BiGG PLA2PC_HDE_STA_c (Phospholipase A2 (16:1(9Z)/18:4(6Z,9Z,12Z,15Z)) (phosphatidylcholine)): H+ + Stearidonic acid C18:4, n-3 + 1-16:1(9Z)-2-lysophosphatidylcholine = H2O H2O + Phosphatidylcholine(16:1(9Z)/18:4(6Z,9Z,12Z,15Z))
